Curated chemical-gene interactions, Comparative Toxicogenomics Database
Organism: Rattus norvegicus

The compound binds to protein:
- Drd2 (PMID 7901417)

Interactions in context:
- the compound binds to and results in decreased activity of DRD2 protein (PMID 1724532, 6149133)
- the compound inhibits the reaction [N-n-propylnorapomorphine binds to DRD2 protein] (PMID 6149133)
- the compound inhibits the reaction [Spiperone binds to DRD2 protein] (PMID 6149133)
- [[the compound results in decreased activity of DRD2 protein] co-treated with [N-(2-(4-(2-methoxyphenyl)-1-piperazinyl)ethyl)-N-(2-pyridinyl)cyclohexanecarboxamide results in decreased activity of HTR1A protein]] results in increased susceptibility to Pilocarpine (PMID 15140183)
- [the compound results in decreased activity of DRD2 protein] inhibits the reaction [Dopamine results in decreased susceptibility to Pilocarpine] (PMID 15140183)

Compound: Remoxipride (MeSH D017330)
